# Glycerol-3-phosphate dehydrogenase [NAD+], cytoplasmic (gene GPD1, UniProt Q5EA88, BMDBP00931) (part 11 of 47)

Organism: Bos taurus

## Pathways
Cardiolipin Biosynthesis CL(18:2(9Z,12Z)/16:0/18:2(9Z,12Z)/22:5(7Z,10Z,13Z,16Z,19Z)) (SMP0079472); Cardiolipin Biosynthesis CL(18:2(9Z,12Z)/16:0/18:2(9Z,12Z)/22:6(4Z,7Z,10Z,13Z,16Z,19Z)) (SMP0079473); Cardiolipin Biosynthesis CL(18:2(9Z,12Z)/16:0/20:4(5Z,8Z,11Z,14Z)/16:0) (SMP0079474); Cardiolipin Biosynthesis CL(18:2(9Z,12Z)/16:0/20:4(5Z,8Z,11Z,14Z)/18:2(9Z,12Z)) (SMP0079475); Cardiolipin Biosynthesis CL(18:2(9Z,12Z)/16:0/20:4(5Z,8Z,11Z,14Z)/20:4(5Z,8Z,11Z,14Z)) (SMP0079476); Cardiolipin Biosynthesis CL(18:2(9Z,12Z)/16:0/22:5(4Z,7Z,10Z,13Z,16Z)/16:0) (SMP0079477); Cardiolipin Biosynthesis CL(18:2(9Z,12Z)/16:0/22:5(4Z,7Z,10Z,13Z,16Z)/18:2(9Z,12Z)) (SMP0079478); Cardiolipin Biosynthesis CL(18:2(9Z,12Z)/16:0/22:5(4Z,7Z,10Z,13Z,16Z)/22:5(4Z,7Z,10Z,13Z,16Z)) (SMP0079479); Cardiolipin Biosynthesis CL(18:2(9Z,12Z)/16:0/22:5(4Z,7Z,10Z,13Z,16Z)/22:5(7Z,10Z,13Z,16Z,19Z)) (SMP0079480); Cardiolipin Biosynthesis CL(18:2(9Z,12Z)/16:0/22:5(7Z,10Z,13Z,16Z,19Z)/16:0) (SMP0079481); Cardiolipin Biosynthesis CL(18:2(9Z,12Z)/16:0/22:5(7Z,10Z,13Z,16Z,19Z)/18:2(9Z,12Z)) (SMP0079482); Cardiolipin Biosynthesis CL(18:2(9Z,12Z)/16:0/22:5(7Z,10Z,13Z,16Z,19Z)/22:5(4Z,7Z,10Z,13Z,16Z)) (SMP0079483); Cardiolipin Biosynthesis CL(18:2(9Z,12Z)/16:0/22:5(7Z,10Z,13Z,16Z,19Z)/22:5(7Z,10Z,13Z,16Z,19Z)) (SMP0079484); Cardiolipin Biosynthesis CL(18:2(9Z,12Z)/16:0/22:6(4Z,7Z,10Z,13Z,16Z,19Z)/16:0) (SMP0079485); Cardiolipin Biosynthesis CL(18:2(9Z,12Z)/16:0/22:6(4Z,7Z,10Z,13Z,16Z,19Z)/18:2(9Z,12Z)) (SMP0079486); Cardiolipin Biosynthesis CL(18:2(9Z,12Z)/16:0/22:6(4Z,7Z,10Z,13Z,16Z,19Z)/22:6(4Z,7Z,10Z,13Z,16Z,19Z)) (SMP0079487); Cardiolipin Biosynthesis CL(18:2(9Z,12Z)/16:1(9Z)/18:2(9Z,12Z)/16:1(9Z)) (SMP0079488); Cardiolipin Biosynthesis CL(18:2(9Z,12Z)/16:1(9Z)/18:2(9Z,12Z)/18:1(11Z)) (SMP0079489); Cardiolipin Biosynthesis CL(18:2(9Z,12Z)/16:1(9Z)/18:2(9Z,12Z)/18:1(9Z)) (SMP0079490); Cardiolipin Biosynthesis CL(18:2(9Z,12Z)/16:1(9Z)/18:2(9Z,12Z)/18:2(9Z,12Z)) (SMP0079491); Cardiolipin Biosynthesis CL(18:2(9Z,12Z)/16:1(9Z)/18:2(9Z,12Z)/20:4(5Z,8Z,11Z,14Z)) (SMP0079492); Cardiolipin Biosynthesis CL(18:2(9Z,12Z)/16:1(9Z)/18:2(9Z,12Z)/22:5(4Z,7Z,10Z,13Z,16Z)) (SMP0079493); Cardiolipin Biosynthesis CL(18:2(9Z,12Z)/16:1(9Z)/18:2(9Z,12Z)/22:5(7Z,10Z,13Z,16Z,19Z)) (SMP0079494); Cardiolipin Biosynthesis CL(18:2(9Z,12Z)/16:1(9Z)/18:2(9Z,12Z)/22:6(4Z,7Z,10Z,13Z,16Z,19Z)) (SMP0079495); Cardiolipin Biosynthesis CL(18:2(9Z,12Z)/16:1(9Z)/20:4(5Z,8Z,11Z,14Z)/16:1(9Z)) (SMP0079496); Cardiolipin Biosynthesis CL(18:2(9Z,12Z)/16:1(9Z)/20:4(5Z,8Z,11Z,14Z)/18:2(9Z,12Z)) (SMP0079497); Cardiolipin Biosynthesis CL(18:2(9Z,12Z)/16:1(9Z)/20:4(5Z,8Z,11Z,14Z)/20:4(5Z,8Z,11Z,14Z)) (SMP0079498); Cardiolipin Biosynthesis CL(18:2(9Z,12Z)/16:1(9Z)/22:5(4Z,7Z,10Z,13Z,16Z)/16:1(9Z)) (SMP0079499); Cardiolipin Biosynthesis CL(18:2(9Z,12Z)/16:1(9Z)/22:5(4Z,7Z,10Z,13Z,16Z)/18:2(9Z,12Z)) (SMP0079500); Cardiolipin Biosynthesis CL(18:2(9Z,12Z)/16:1(9Z)/22:5(4Z,7Z,10Z,13Z,16Z)/22:5(4Z,7Z,10Z,13Z,16Z)) (SMP0079501); Cardiolipin Biosynthesis CL(18:2(9Z,12Z)/16:1(9Z)/22:5(4Z,7Z,10Z,13Z,16Z)/22:5(7Z,10Z,13Z,16Z,19Z)) (SMP0079502); Cardiolipin Biosynthesis CL(18:2(9Z,12Z)/16:1(9Z)/22:5(7Z,10Z,13Z,16Z,19Z)/16:1(9Z)) (SMP0079503); Cardiolipin Biosynthesis CL(18:2(9Z,12Z)/16:1(9Z)/22:5(7Z,10Z,13Z,16Z,19Z)/18:2(9Z,12Z)) (SMP0079504); Cardiolipin Biosynthesis CL(18:2(9Z,12Z)/16:1(9Z)/22:5(7Z,10Z,13Z,16Z,19Z)/22:5(4Z,7Z,10Z,13Z,16Z)) (SMP0079505); Cardiolipin Biosynthesis CL(18:2(9Z,12Z)/16:1(9Z)/22:5(7Z,10Z,13Z,16Z,19Z)/22:5(7Z,10Z,13Z,16Z,19Z)) (SMP0079506); Cardiolipin Biosynthesis CL(18:2(9Z,12Z)/16:1(9Z)/22:6(4Z,7Z,10Z,13Z,16Z,19Z)/16:1(9Z)) (SMP0079507); Cardiolipin Biosynthesis CL(18:2(9Z,12Z)/16:1(9Z)/22:6(4Z,7Z,10Z,13Z,16Z,19Z)/18:2(9Z,12Z)) (SMP0079508); Cardiolipin Biosynthesis CL(18:2(9Z,12Z)/16:1(9Z)/22:6(4Z,7Z,10Z,13Z,16Z,19Z)/22:6(4Z,7Z,10Z,13Z,16Z,19Z)) (SMP0079509); Cardiolipin Biosynthesis CL(18:2(9Z,12Z)/18:0/18:2(9Z,12Z)/16:1(9Z)) (SMP0079510); Cardiolipin Biosynthesis CL(18:2(9Z,12Z)/18:0/18:2(9Z,12Z)/18:0) (SMP0079511); Cardiolipin Biosynthesis CL(18:2(9Z,12Z)/18:0/18:2(9Z,12Z)/18:1(11Z)) (SMP0079512); Cardiolipin Biosynthesis CL(18:2(9Z,12Z)/18:0/18:2(9Z,12Z)/18:1(9Z)) (SMP0079513); Cardiolipin Biosynthesis CL(18:2(9Z,12Z)/18:0/18:2(9Z,12Z)/18:2(9Z,12Z)) (SMP0079514); Cardiolipin Biosynthesis CL(18:2(9Z,12Z)/18:0/18:2(9Z,12Z)/20:4(5Z,8Z,11Z,14Z)) (SMP0079515); Cardiolipin Biosynthesis CL(18:2(9Z,12Z)/18:0/18:2(9Z,12Z)/22:5(4Z,7Z,10Z,13Z,16Z)) (SMP0079516); Cardiolipin Biosynthesis CL(18:2(9Z,12Z)/18:0/18:2(9Z,12Z)/22:5(7Z,10Z,13Z,16Z,19Z)) (SMP0079517); Cardiolipin Biosynthesis CL(18:2(9Z,12Z)/18:0/18:2(9Z,12Z)/22:6(4Z,7Z,10Z,13Z,16Z,19Z)) (SMP0079518); Cardiolipin Biosynthesis CL(18:2(9Z,12Z)/18:0/20:4(5Z,8Z,11Z,14Z)/18:0) (SMP0079519); Cardiolipin Biosynthesis CL(18:2(9Z,12Z)/18:0/20:4(5Z,8Z,11Z,14Z)/18:2(9Z,12Z)) (SMP0079520); Cardiolipin Biosynthesis CL(18:2(9Z,12Z)/18:0/20:4(5Z,8Z,11Z,14Z)/20:4(5Z,8Z,11Z,14Z)) (SMP0079521); Cardiolipin Biosynthesis CL(18:2(9Z,12Z)/18:0/22:5(4Z,7Z,10Z,13Z,16Z)/18:0) (SMP0079522); Cardiolipin Biosynthesis CL(18:2(9Z,12Z)/18:0/22:5(4Z,7Z,10Z,13Z,16Z)/18:2(9Z,12Z)) (SMP0079523); Cardiolipin Biosynthesis CL(18:2(9Z,12Z)/18:0/22:5(4Z,7Z,10Z,13Z,16Z)/22:5(4Z,7Z,10Z,13Z,16Z)) (SMP0079524); Cardiolipin Biosynthesis CL(18:2(9Z,12Z)/18:0/22:5(4Z,7Z,10Z,13Z,16Z)/22:5(7Z,10Z,13Z,16Z,19Z)) (SMP0079525); Cardiolipin Biosynthesis CL(18:2(9Z,12Z)/18:0/22:5(7Z,10Z,13Z,16Z,19Z)/18:0) (SMP0079526); Cardiolipin Biosynthesis CL(18:2(9Z,12Z)/18:0/22:5(7Z,10Z,13Z,16Z,19Z)/18:2(9Z,12Z)) (SMP0079527); Cardiolipin Biosynthesis CL(18:2(9Z,12Z)/18:0/22:5(7Z,10Z,13Z,16Z,19Z)/22:5(4Z,7Z,10Z,13Z,16Z)) (SMP0079528); Cardiolipin Biosynthesis CL(18:2(9Z,12Z)/18:0/22:5(7Z,10Z,13Z,16Z,19Z)/22:5(7Z,10Z,13Z,16Z,19Z)) (SMP0079529); Cardiolipin Biosynthesis CL(18:2(9Z,12Z)/18:0/22:6(4Z,7Z,10Z,13Z,16Z,19Z)/18:0) (SMP0079530); Cardiolipin Biosynthesis CL(18:2(9Z,12Z)/18:0/22:6(4Z,7Z,10Z,13Z,16Z,19Z)/18:2(9Z,12Z)) (SMP0079531); Cardiolipin Biosynthesis CL(18:2(9Z,12Z)/18:0/22:6(4Z,7Z,10Z,13Z,16Z,19Z)/22:6(4Z,7Z,10Z,13Z,16Z,19Z)) (SMP0079532); Cardiolipin Biosynthesis CL(18:2(9Z,12Z)/18:1(11Z)/18:1(11Z)/16:0) (SMP0079533); Cardiolipin Biosynthesis CL(18:2(9Z,12Z)/18:1(11Z)/18:1(11Z)/16:1(9Z)) (SMP0079534); Cardiolipin Biosynthesis CL(18:2(9Z,12Z)/18:1(11Z)/18:1(9Z)/16:0) (SMP0079535); Cardiolipin Biosynthesis CL(18:2(9Z,12Z)/18:1(11Z)/18:1(9Z)/16:1(9Z)) (SMP0079536); Cardiolipin Biosynthesis CL(18:2(9Z,12Z)/18:1(11Z)/18:2(9Z,12Z)/18:1(11Z)) (SMP0079537); Cardiolipin Biosynthesis CL(18:2(9Z,12Z)/18:1(11Z)/18:2(9Z,12Z)/18:1(9Z)) (SMP0079538); Cardiolipin Biosynthesis CL(18:2(9Z,12Z)/18:1(11Z)/18:2(9Z,12Z)/18:2(9Z,12Z)) (SMP0079539); Cardiolipin Biosynthesis CL(18:2(9Z,12Z)/18:1(11Z)/18:2(9Z,12Z)/20:4(5Z,8Z,11Z,14Z)) (SMP0079540); Cardiolipin Biosynthesis CL(18:2(9Z,12Z)/18:1(11Z)/18:2(9Z,12Z)/22:5(4Z,7Z,10Z,13Z,16Z)) (SMP0079541); Cardiolipin Biosynthesis CL(18:2(9Z,12Z)/18:1(11Z)/18:2(9Z,12Z)/22:5(7Z,10Z,13Z,16Z,19Z)) (SMP0079542); Cardiolipin Biosynthesis CL(18:2(9Z,12Z)/18:1(11Z)/18:2(9Z,12Z)/22:6(4Z,7Z,10Z,13Z,16Z,19Z)) (SMP0079543); Cardiolipin Biosynthesis CL(18:2(9Z,12Z)/18:1(11Z)/20:4(5Z,8Z,11Z,14Z)/18:1(11Z)) (SMP0079544); Cardiolipin Biosynthesis CL(18:2(9Z,12Z)/18:1(11Z)/20:4(5Z,8Z,11Z,14Z)/18:1(9Z)) (SMP0079545); Cardiolipin Biosynthesis CL(18:2(9Z,12Z)/18:1(11Z)/20:4(5Z,8Z,11Z,14Z)/18:2(9Z,12Z)) (SMP0079546); Cardiolipin Biosynthesis CL(18:2(9Z,12Z)/18:1(11Z)/20:4(5Z,8Z,11Z,14Z)/20:4(5Z,8Z,11Z,14Z)) (SMP0079547); Cardiolipin Biosynthesis CL(18:2(9Z,12Z)/18:1(11Z)/22:5(4Z,7Z,10Z,13Z,16Z)/18:1(11Z)) (SMP0079548); Cardiolipin Biosynthesis CL(18:2(9Z,12Z)/18:1(11Z)/22:5(4Z,7Z,10Z,13Z,16Z)/18:1(9Z)) (SMP0079549); Cardiolipin Biosynthesis CL(18:2(9Z,12Z)/18:1(11Z)/22:5(4Z,7Z,10Z,13Z,16Z)/18:2(9Z,12Z)) (SMP0079550); Cardiolipin Biosynthesis CL(18:2(9Z,12Z)/18:1(11Z)/22:5(4Z,7Z,10Z,13Z,16Z)/22:5(4Z,7Z,10Z,13Z,16Z)) (SMP0079551); Cardiolipin Biosynthesis CL(18:2(9Z,12Z)/18:1(11Z)/22:5(4Z,7Z,10Z,13Z,16Z)/22:5(7Z,10Z,13Z,16Z,19Z)) (SMP0079552); Cardiolipin Biosynthesis CL(18:2(9Z,12Z)/18:1(11Z)/22:5(7Z,10Z,13Z,16Z,19Z)/18:1(11Z)) (SMP0079553); Cardiolipin Biosynthesis CL(18:2(9Z,12Z)/18:1(11Z)/22:5(7Z,10Z,13Z,16Z,19Z)/18:1(9Z)) (SMP0079554); Cardiolipin Biosynthesis CL(18:2(9Z,12Z)/18:1(11Z)/22:5(7Z,10Z,13Z,16Z,19Z)/18:2(9Z,12Z)) (SMP0079555); Cardiolipin Biosynthesis CL(18:2(9Z,12Z)/18:1(11Z)/22:5(7Z,10Z,13Z,16Z,19Z)/22:5(4Z,7Z,10Z,13Z,16Z)) (SMP0079556); Cardiolipin Biosynthesis CL(18:2(9Z,12Z)/18:1(11Z)/22:5(7Z,10Z,13Z,16Z,19Z)/22:5(7Z,10Z,13Z,16Z,19Z)) (SMP0079557); Cardiolipin Biosynthesis CL(18:2(9Z,12Z)/18:1(11Z)/22:6(4Z,7Z,10Z,13Z,16Z,19Z)/18:1(11Z)) (SMP0079558); Cardiolipin Biosynthesis CL(18:2(9Z,12Z)/18:1(11Z)/22:6(4Z,7Z,10Z,13Z,16Z,19Z)/18:1(9Z)) (SMP0079559); Cardiolipin Biosynthesis CL(18:2(9Z,12Z)/18:1(11Z)/22:6(4Z,7Z,10Z,13Z,16Z,19Z)/18:2(9Z,12Z)) (SMP0079560); Cardiolipin Biosynthesis CL(18:2(9Z,12Z)/18:1(11Z)/22:6(4Z,7Z,10Z,13Z,16Z,19Z)/22:6(4Z,7Z,10Z,13Z,16Z,19Z)) (SMP0079561); Cardiolipin Biosynthesis CL(18:2(9Z,12Z)/18:1(9Z)/18:1(11Z)/16:0) (SMP0079562); Cardiolipin Biosynthesis CL(18:2(9Z,12Z)/18:1(9Z)/18:1(11Z)/16:1(9Z)) (SMP0079563); Cardiolipin Biosynthesis CL(18:2(9Z,12Z)/18:1(9Z)/18:1(9Z)/16:0) (SMP0079564); Cardiolipin Biosynthesis CL(18:2(9Z,12Z)/18:1(9Z)/18:1(9Z)/16:1(9Z)) (SMP0079565); Cardiolipin Biosynthesis CL(18:2(9Z,12Z)/18:1(9Z)/18:2(9Z,12Z)/18:1(9Z)) (SMP0079566); Cardiolipin Biosynthesis CL(18:2(9Z,12Z)/18:1(9Z)/18:2(9Z,12Z)/18:2(9Z,12Z)) (SMP0079567); Cardiolipin Biosynthesis CL(18:2(9Z,12Z)/18:1(9Z)/18:2(9Z,12Z)/20:4(5Z,8Z,11Z,14Z)) (SMP0079568); Cardiolipin Biosynthesis CL(18:2(9Z,12Z)/18:1(9Z)/18:2(9Z,12Z)/22:5(4Z,7Z,10Z,13Z,16Z)) (SMP0079569); Cardiolipin Biosynthesis CL(18:2(9Z,12Z)/18:1(9Z)/18:2(9Z,12Z)/22:5(7Z,10Z,13Z,16Z,19Z)) (SMP0079570); Cardiolipin Biosynthesis CL(18:2(9Z,12Z)/18:1(9Z)/18:2(9Z,12Z)/22:6(4Z,7Z,10Z,13Z,16Z,19Z)) (SMP0079571); Cardiolipin Biosynthesis CL(18:2(9Z,12Z)/18:1(9Z)/20:4(5Z,8Z,11Z,14Z)/18:1(11Z)) (SMP0079572); Cardiolipin Biosynthesis CL(18:2(9Z,12Z)/18:1(9Z)/20:4(5Z,8Z,11Z,14Z)/18:1(9Z)) (SMP0079573); Cardiolipin Biosynthesis CL(18:2(9Z,12Z)/18:1(9Z)/20:4(5Z,8Z,11Z,14Z)/18:2(9Z,12Z)) (SMP0079574); Cardiolipin Biosynthesis CL(18:2(9Z,12Z)/18:1(9Z)/20:4(5Z,8Z,11Z,14Z)/20:4(5Z,8Z,11Z,14Z)) (SMP0079575); Cardiolipin Biosynthesis CL(18:2(9Z,12Z)/18:1(9Z)/22:5(4Z,7Z,10Z,13Z,16Z)/18:1(11Z)) (SMP0079576); Cardiolipin Biosynthesis CL(18:2(9Z,12Z)/18:1(9Z)/22:5(4Z,7Z,10Z,13Z,16Z)/18:1(9Z)) (SMP0079577); Cardiolipin Biosynthesis CL(18:2(9Z,12Z)/18:1(9Z)/22:5(4Z,7Z,10Z,13Z,16Z)/18:2(9Z,12Z)) (SMP0079578); Cardiolipin Biosynthesis CL(18:2(9Z,12Z)/18:1(9Z)/22:5(4Z,7Z,10Z,13Z,16Z)/22:5(4Z,7Z,10Z,13Z,16Z)) (SMP0079579); Cardiolipin Biosynthesis CL(18:2(9Z,12Z)/18:1(9Z)/22:5(4Z,7Z,10Z,13Z,16Z)/22:5(7Z,10Z,13Z,16Z,19Z)) (SMP0079580); Cardiolipin Biosynthesis CL(18:2(9Z,12Z)/18:1(9Z)/22:5(7Z,10Z,13Z,16Z,19Z)/18:1(11Z)) (SMP0079581); Cardiolipin Biosynthesis CL(18:2(9Z,12Z)/18:1(9Z)/22:5(7Z,10Z,13Z,16Z,19Z)/18:1(9Z)) (SMP0079582); Cardiolipin Biosynthesis CL(18:2(9Z,12Z)/18:1(9Z)/22:5(7Z,10Z,13Z,16Z,19Z)/18:2(9Z,12Z)) (SMP0079583); Cardiolipin Biosynthesis CL(18:2(9Z,12Z)/18:1(9Z)/22:5(7Z,10Z,13Z,16Z,19Z)/22:5(4Z,7Z,10Z,13Z,16Z)) (SMP0079584); Cardiolipin Biosynthesis CL(18:2(9Z,12Z)/18:1(9Z)/22:5(7Z,10Z,13Z,16Z,19Z)/22:5(7Z,10Z,13Z,16Z,19Z)) (SMP0079585); Cardiolipin Biosynthesis CL(18:2(9Z,12Z)/18:1(9Z)/22:6(4Z,7Z,10Z,13Z,16Z,19Z)/18:1(11Z)) (SMP0079586); Cardiolipin Biosynthesis CL(18:2(9Z,12Z)/18:1(9Z)/22:6(4Z,7Z,10Z,13Z,16Z,19Z)/18:1(9Z)) (SMP0079587); Cardiolipin Biosynthesis CL(18:2(9Z,12Z)/18:1(9Z)/22:6(4Z,7Z,10Z,13Z,16Z,19Z)/18:2(9Z,12Z)) (SMP0079588); Cardiolipin Biosynthesis CL(18:2(9Z,12Z)/18:1(9Z)/22:6(4Z,7Z,10Z,13Z,16Z,19Z)/22:6(4Z,7Z,10Z,13Z,16Z,19Z)) (SMP0079589); Cardiolipin Biosynthesis CL(18:2(9Z,12Z)/18:2(9Z,12Z)/18:1(11Z)/16:0) (SMP0079590); Cardiolipin Biosynthesis CL(18:2(9Z,12Z)/18:2(9Z,12Z)/18:1(11Z)/16:1(9Z)) (SMP0079591); Cardiolipin Biosynthesis CL(18:2(9Z,12Z)/18:2(9Z,12Z)/18:1(11Z)/18:1(11Z)) (SMP0079592); Cardiolipin Biosynthesis CL(18:2(9Z,12Z)/18:2(9Z,12Z)/18:1(11Z)/18:1(9Z)) (SMP0079593); Cardiolipin Biosynthesis CL(18:2(9Z,12Z)/18:2(9Z,12Z)/18:1(9Z)/16:0) (SMP0079594); Cardiolipin Biosynthesis CL(18:2(9Z,12Z)/18:2(9Z,12Z)/18:1(9Z)/16:1(9Z)) (SMP0079595); Cardiolipin Biosynthesis CL(18:2(9Z,12Z)/18:2(9Z,12Z)/18:1(9Z)/18:1(11Z)) (SMP0079596); Cardiolipin Biosynthesis CL(18:2(9Z,12Z)/18:2(9Z,12Z)/18:1(9Z)/18:1(9Z)) (SMP0079597); Cardiolipin Biosynthesis CL(18:2(9Z,12Z)/18:2(9Z,12Z)/18:2(9Z,12Z)/16:0) (SMP0079598); Cardiolipin Biosynthesis CL(18:2(9Z,12Z)/18:2(9Z,12Z)/18:2(9Z,12Z)/16:1(9Z)) (SMP0079599); Cardiolipin Biosynthesis CL(18:2(9Z,12Z)/18:2(9Z,12Z)/18:2(9Z,12Z)/18:1(11Z)) (SMP0079600); Cardiolipin Biosynthesis CL(18:2(9Z,12Z)/18:2(9Z,12Z)/18:2(9Z,12Z)/18:1(9Z)) (SMP0079601); Cardiolipin Biosynthesis CL(18:2(9Z,12Z)/18:2(9Z,12Z)/18:2(9Z,12Z)/18:2(9Z,12Z)) (SMP0079602); Cardiolipin Biosynthesis CL(18:2(9Z,12Z)/18:2(9Z,12Z)/18:2(9Z,12Z)/18:3(6Z,9Z,12Z)) (SMP0079603); Cardiolipin Biosynthesis CL(18:2(9Z,12Z)/18:2(9Z,12Z)/18:2(9Z,12Z)/18:3(9Z,12Z,15Z)) (SMP0079604); Cardiolipin Biosynthesis CL(18:2(9Z,12Z)/18:2(9Z,12Z)/18:2(9Z,12Z)/20:4(5Z,8Z,11Z,14Z)) (SMP0079605); Cardiolipin Biosynthesis CL(18:2(9Z,12Z)/18:2(9Z,12Z)/18:2(9Z,12Z)/22:5(4Z,7Z,10Z,13Z,16Z)) (SMP0079606); Cardiolipin Biosynthesis CL(18:2(9Z,12Z)/18:2(9Z,12Z)/18:2(9Z,12Z)/22:5(7Z,10Z,13Z,16Z,19Z)) (SMP0079607); Cardiolipin Biosynthesis CL(18:2(9Z,12Z)/18:2(9Z,12Z)/18:2(9Z,12Z)/22:6(4Z,7Z,10Z,13Z,16Z,19Z)) (SMP0079608); Cardiolipin Biosynthesis CL(18:2(9Z,12Z)/18:2(9Z,12Z)/20:4(5Z,8Z,11Z,14Z)/16:0) (SMP0079609); Cardiolipin Biosynthesis CL(18:2(9Z,12Z)/18:2(9Z,12Z)/20:4(5Z,8Z,11Z,14Z)/16:1(9Z)) (SMP0079610); Cardiolipin Biosynthesis CL(18:2(9Z,12Z)/18:2(9Z,12Z)/20:4(5Z,8Z,11Z,14Z)/18:0) (SMP0079611); Cardiolipin Biosynthesis CL(18:2(9Z,12Z)/18:2(9Z,12Z)/20:4(5Z,8Z,11Z,14Z)/18:1(11Z)) (SMP0079612); Cardiolipin Biosynthesis CL(18:2(9Z,12Z)/18:2(9Z,12Z)/20:4(5Z,8Z,11Z,14Z)/18:1(9Z)) (SMP0079613); Cardiolipin Biosynthesis CL(18:2(9Z,12Z)/18:2(9Z,12Z)/20:4(5Z,8Z,11Z,14Z)/18:2(9Z,12Z)) (SMP0079614); Cardiolipin Biosynthesis CL(18:2(9Z,12Z)/18:2(9Z,12Z)/20:4(5Z,8Z,11Z,14Z)/20:4(5Z,8Z,11Z,14Z)) (SMP0079615); Cardiolipin Biosynthesis CL(18:2(9Z,12Z)/18:2(9Z,12Z)/20:4(5Z,8Z,11Z,14Z)/22:5(4Z,7Z,10Z,13Z,16Z)) (SMP0079616); Cardiolipin Biosynthesis CL(18:2(9Z,12Z)/18:2(9Z,12Z)/20:4(5Z,8Z,11Z,14Z)/22:5(7Z,10Z,13Z,16Z,19Z)) (SMP0079617); Cardiolipin Biosynthesis CL(18:2(9Z,12Z)/18:2(9Z,12Z)/20:4(5Z,8Z,11Z,14Z)/22:6(4Z,7Z,10Z,13Z,16Z,19Z)) (SMP0079618); Cardiolipin Biosynthesis CL(18:2(9Z,12Z)/18:2(9Z,12Z)/20:4(8Z,11Z,14Z,17Z)/22:6(4Z,7Z,10Z,13Z,16Z,19Z)) (SMP0079619); Cardiolipin Biosynthesis CL(18:2(9Z,12Z)/18:2(9Z,12Z)/22:5(4Z,7Z,10Z,13Z,16Z)/16:0) (SMP0079620); Cardiolipin Biosynthesis CL(18:2(9Z,12Z)/18:2(9Z,12Z)/22:5(4Z,7Z,10Z,13Z,16Z)/16:1(9Z)) (SMP0079621); Cardiolipin Biosynthesis CL(18:2(9Z,12Z)/18:2(9Z,12Z)/22:5(4Z,7Z,10Z,13Z,16Z)/18:0) (SMP0079622); Cardiolipin Biosynthesis CL(18:2(9Z,12Z)/18:2(9Z,12Z)/22:5(4Z,7Z,10Z,13Z,16Z)/18:1(11Z)) (SMP0079623); Cardiolipin Biosynthesis CL(18:2(9Z,12Z)/18:2(9Z,12Z)/22:5(4Z,7Z,10Z,13Z,16Z)/18:1(9Z)) (SMP0079624); Cardiolipin Biosynthesis CL(18:2(9Z,12Z)/18:2(9Z,12Z)/22:5(4Z,7Z,10Z,13Z,16Z)/18:2(9Z,12Z)) (SMP0079625); Cardiolipin Biosynthesis CL(18:2(9Z,12Z)/18:2(9Z,12Z)/22:5(4Z,7Z,10Z,13Z,16Z)/20:4(5Z,8Z,11Z,14Z)) (SMP0079626); Cardiolipin Biosynthesis CL(18:2(9Z,12Z)/18:2(9Z,12Z)/22:5(4Z,7Z,10Z,13Z,16Z)/22:5(4Z,7Z,10Z,13Z,16Z)) (SMP0079627); Cardiolipin Biosynthesis CL(18:2(9Z,12Z)/18:2(9Z,12Z)/22:5(4Z,7Z,10Z,13Z,16Z)/22:5(7Z,10Z,13Z,16Z,19Z)) (SMP0079628); Cardiolipin Biosynthesis CL(18:2(9Z,12Z)/18:2(9Z,12Z)/22:5(4Z,7Z,10Z,13Z,16Z)/22:6(4Z,7Z,10Z,13Z,16Z,19Z)) (SMP0079629); Cardiolipin Biosynthesis CL(18:2(9Z,12Z)/18:2(9Z,12Z)/22:5(7Z,10Z,13Z,16Z,19Z)/16:0) (SMP0079630); Cardiolipin Biosynthesis CL(18:2(9Z,12Z)/18:2(9Z,12Z)/22:5(7Z,10Z,13Z,16Z,19Z)/16:1(9Z)) (SMP0079631); Cardiolipin Biosynthesis CL(18:2(9Z,12Z)/18:2(9Z,12Z)/22:5(7Z,10Z,13Z,16Z,19Z)/18:0) (SMP0079632); Cardiolipin Biosynthesis CL(18:2(9Z,12Z)/18:2(9Z,12Z)/22:5(7Z,10Z,13Z,16Z,19Z)/18:1(11Z)) (SMP0079633); Cardiolipin Biosynthesis CL(18:2(9Z,12Z)/18:2(9Z,12Z)/22:5(7Z,10Z,13Z,16Z,19Z)/18:1(9Z)) (SMP0079634); Cardiolipin Biosynthesis CL(18:2(9Z,12Z)/18:2(9Z,12Z)/22:5(7Z,10Z,13Z,16Z,19Z)/18:2(9Z,12Z)) (SMP0079635); Cardiolipin Biosynthesis CL(18:2(9Z,12Z)/18:2(9Z,12Z)/22:5(7Z,10Z,13Z,16Z,19Z)/20:4(5Z,8Z,11Z,14Z)) (SMP0079636); Cardiolipin Biosynthesis CL(18:2(9Z,12Z)/18:2(9Z,12Z)/22:5(7Z,10Z,13Z,16Z,19Z)/22:5(4Z,7Z,10Z,13Z,16Z)) (SMP0079637); Cardiolipin Biosynthesis CL(18:2(9Z,12Z)/18:2(9Z,12Z)/22:5(7Z,10Z,13Z,16Z,19Z)/22:5(7Z,10Z,13Z,16Z,19Z)) (SMP0079638); Cardiolipin Biosynthesis CL(18:2(9Z,12Z)/18:2(9Z,12Z)/22:5(7Z,10Z,13Z,16Z,19Z)/22:6(4Z,7Z,10Z,13Z,16Z,19Z)) (SMP0079639); Cardiolipin Biosynthesis CL(18:2(9Z,12Z)/18:2(9Z,12Z)/22:6(4Z,7Z,10Z,13Z,16Z,19Z)/16:0) (SMP0079640); Cardiolipin Biosynthesis CL(18:2(9Z,12Z)/18:2(9Z,12Z)/22:6(4Z,7Z,10Z,13Z,16Z,19Z)/16:1(9Z)) (SMP0079641); Cardiolipin Biosynthesis CL(18:2(9Z,12Z)/18:2(9Z,12Z)/22:6(4Z,7Z,10Z,13Z,16Z,19Z)/18:0) (SMP0079642); Cardiolipin Biosynthesis CL(18:2(9Z,12Z)/18:2(9Z,12Z)/22:6(4Z,7Z,10Z,13Z,16Z,19Z)/18:1(11Z)) (SMP0079643); Cardiolipin Biosynthesis CL(18:2(9Z,12Z)/18:2(9Z,12Z)/22:6(4Z,7Z,10Z,13Z,16Z,19Z)/18:1(9Z)) (SMP0079644); Cardiolipin Biosynthesis CL(18:2(9Z,12Z)/18:2(9Z,12Z)/22:6(4Z,7Z,10Z,13Z,16Z,19Z)/18:2(9Z,12Z)) (SMP0079645); Cardiolipin Biosynthesis CL(18:2(9Z,12Z)/18:2(9Z,12Z)/22:6(4Z,7Z,10Z,13Z,16Z,19Z)/20:4(5Z,8Z,11Z,14Z)) (SMP0079646); Cardiolipin Biosynthesis CL(18:2(9Z,12Z)/18:2(9Z,12Z)/22:6(4Z,7Z,10Z,13Z,16Z,19Z)/22:5(4Z,7Z,10Z,13Z,16Z)) (SMP0079647); Cardiolipin Biosynthesis CL(18:2(9Z,12Z)/18:2(9Z,12Z)/22:6(4Z,7Z,10Z,13Z,16Z,19Z)/22:5(7Z,10Z,13Z,16Z,19Z)) (SMP0079648); Cardiolipin Biosynthesis CL(18:2(9Z,12Z)/18:2(9Z,12Z)/22:6(4Z,7Z,10Z,13Z,16Z,19Z)/22:6(4Z,7Z,10Z,13Z,16Z,19Z)) (SMP0079649); Cardiolipin Biosynthesis CL(18:2(9Z,12Z)/20:4(5Z,8Z,11Z,14Z)/18:2(9Z,12Z)/20:4(5Z,8Z,11Z,14Z)) (SMP0079650); Cardiolipin Biosynthesis CL(18:2(9Z,12Z)/20:4(5Z,8Z,11Z,14Z)/18:2(9Z,12Z)/22:5(4Z,7Z,10Z,13Z,16Z)) (SMP0079651); Cardiolipin Biosynthesis CL(18:2(9Z,12Z)/20:4(5Z,8Z,11Z,14Z)/18:2(9Z,12Z)/22:5(7Z,10Z,13Z,16Z,19Z)) (SMP0079652); Cardiolipin Biosynthesis CL(18:2(9Z,12Z)/20:4(5Z,8Z,11Z,14Z)/18:2(9Z,12Z)/22:6(4Z,7Z,10Z,13Z,16Z,19Z)) (SMP0079653); Cardiolipin Biosynthesis CL(18:2(9Z,12Z)/20:4(5Z,8Z,11Z,14Z)/20:4(5Z,8Z,11Z,14Z)/16:0) (SMP0079654); Cardiolipin Biosynthesis CL(18:2(9Z,12Z)/20:4(5Z,8Z,11Z,14Z)/20:4(5Z,8Z,11Z,14Z)/16:1(9Z)) (SMP0079655); Cardiolipin Biosynthesis CL(18:2(9Z,12Z)/20:4(5Z,8Z,11Z,14Z)/20:4(5Z,8Z,11Z,14Z)/18:0) (SMP0079656); Cardiolipin Biosynthesis CL(18:2(9Z,12Z)/20:4(5Z,8Z,11Z,14Z)/20:4(5Z,8Z,11Z,14Z)/18:1(11Z)) (SMP0079657); Cardiolipin Biosynthesis CL(18:2(9Z,12Z)/20:4(5Z,8Z,11Z,14Z)/20:4(5Z,8Z,11Z,14Z)/18:1(9Z)) (SMP0079658); Cardiolipin Biosynthesis CL(18:2(9Z,12Z)/20:4(5Z,8Z,11Z,14Z)/20:4(5Z,8Z,11Z,14Z)/18:2(9Z,12Z)) (SMP0079659); Cardiolipin Biosynthesis CL(18:2(9Z,12Z)/20:4(5Z,8Z,11Z,14Z)/20:4(5Z,8Z,11Z,14Z)/20:4(5Z,8Z,11Z,14Z)) (SMP0079660); Cardiolipin Biosynthesis CL(18:2(9Z,12Z)/20:4(5Z,8Z,11Z,14Z)/20:4(5Z,8Z,11Z,14Z)/22:5(4Z,7Z,10Z,13Z,16Z)) (SMP0079661); Cardiolipin Biosynthesis CL(18:2(9Z,12Z)/20:4(5Z,8Z,11Z,14Z)/20:4(5Z,8Z,11Z,14Z)/22:5(7Z,10Z,13Z,16Z,19Z)) (SMP0079662); Cardiolipin Biosynthesis CL(18:2(9Z,12Z)/20:4(5Z,8Z,11Z,14Z)/20:4(5Z,8Z,11Z,14Z)/22:6(4Z,7Z,10Z,13Z,16Z,19Z)) (SMP0079663); Cardiolipin Biosynthesis CL(18:2(9Z,12Z)/20:4(5Z,8Z,11Z,14Z)/22:5(4Z,7Z,10Z,13Z,16Z)/18:2(9Z,12Z)) (SMP0079664); Cardiolipin Biosynthesis CL(18:2(9Z,12Z)/20:4(5Z,8Z,11Z,14Z)/22:5(4Z,7Z,10Z,13Z,16Z)/20:4(5Z,8Z,11Z,14Z)) (SMP0079665); Cardiolipin Biosynthesis CL(18:2(9Z,12Z)/20:4(5Z,8Z,11Z,14Z)/22:5(4Z,7Z,10Z,13Z,16Z)/22:5(4Z,7Z,10Z,13Z,16Z)) (SMP0079666); Cardiolipin Biosynthesis CL(18:2(9Z,12Z)/20:4(5Z,8Z,11Z,14Z)/22:5(4Z,7Z,10Z,13Z,16Z)/22:5(7Z,10Z,13Z,16Z,19Z)) (SMP0079667); Cardiolipin Biosynthesis CL(18:2(9Z,12Z)/20:4(5Z,8Z,11Z,14Z)/22:5(7Z,10Z,13Z,16Z,19Z)/18:2(9Z,12Z)) (SMP0079668); Cardiolipin Biosynthesis CL(18:2(9Z,12Z)/20:4(5Z,8Z,11Z,14Z)/22:5(7Z,10Z,13Z,16Z,19Z)/20:4(5Z,8Z,11Z,14Z)) (SMP0079669); Cardiolipin Biosynthesis CL(18:2(9Z,12Z)/20:4(5Z,8Z,11Z,14Z)/22:5(7Z,10Z,13Z,16Z,19Z)/22:5(4Z,7Z,10Z,13Z,16Z)) (SMP0079670); Cardiolipin Biosynthesis CL(18:2(9Z,12Z)/20:4(5Z,8Z,11Z,14Z)/22:5(7Z,10Z,13Z,16Z,19Z)/22:5(7Z,10Z,13Z,16Z,19Z)) (SMP0079671)